# N6-Methyl-2'-deoxyadenosine
KEGG compound C03795

[Properties]
- Formula: C11H15N5O3
- Exact mass: 265.1175
- Mol weight: 265.27

[Cross-references]
- CAS: 2002-35-9
- PubChem: 6544
- ChEBI: 7417
- NIKKAJI: J246.052A
